Reaction: 2 Phosphatidylglycerol ditetradecanoyl = Myristoylcardiolipin (B. subtilis) + glycerol
Not balanced or not checked.
Compounds:
- Phosphatidylglycerol ditetradecanoyl (MNXM145672; seedM:cpd15536)
- Myristoylcardiolipin (B. subtilis) (MNXM6335; seedM:cpd15792)
- glycerol (MNXM89612; chebi:17754), C3H8O3, charge 0, SMILES OCC(O)CO

The same reaction in each source database:
- ModelSEED: 2 Phosphatidylglycerol ditetradecanoyl = Glycerol + Myristoylcardiolipin (B. subtilis)

Names: myristoyl-cardiolipin synthase

Source identifiers: ModelSEED rxn10335
MetaNetX MNXR136331
